Xylan degradation in Penicillium parvum (Eupenicillium parvum)

Class: Glycan degradation

Member: Endo-1,4-beta-xylanase 1, gene XYN1, UniProt A0A2U7QU15, EC 3.2.1.8
  Endohydrolysis of (1->4)-beta-D-xylosidic linkages in xylans. PMID:29740799, PMID:38228212
  Regulation: Divalent cations such as Ca(2+), Zn(2+), Mg(2+), Cu(2+), Co(2+), or Ni(2+) at a high concentration (5 mM) slightly decrease the catalytic activity. Fe(3+) shows strong repression. EDTA and SDS also inhibit the activity.
  Location: Secreted
  Function: Endo-1,4-beta-xylanase involved in the hydrolysis of xylan, a major structural heterogeneous polysaccharide found in plant biomass representing the second most abundant polysaccharide in the biosphere, after cellulose (PubMed:27171788, PubMed:29740799, PubMed:38228212). Efficiently hydrolyzes different xylans including beechwood xylan, birchwood xylan, or oat spelt xylanand; as well as xylo-oligosaccharides (XOS) except xylobiose (PubMed:29740799). The main hydrolytic product is xylobiose, followed by xylotriose and unidentified longer XOS (PubMed:29740799). A small amount of xylose appears with extended hydrolysis time (PubMed:29740799). Also produces feruloylated oligosaccharides (FOs) from wheat bran (PubMed:27171788, PubMed:29740799).
  Evidence for the pathway: experimental (PMID:29740799, PMID:38228212)
Member: Endo-1,4-beta-xylanase 3, gene XYN3, UniProt A0A2U7R6V5, EC 3.2.1.8
  Endohydrolysis of (1->4)-beta-D-xylosidic linkages in xylans. PMID:29740799
  Regulation: Divalent cations such as Ca(2+), Zn(2+), Mg(2+), Cu(2+), Co(2+), or Ni(2+) at a high concentration (5 mM) slightly decrease the catalytic activity. Fe(3+) shows strong repression. EDTA and SDS also inhibit the activity.
  Location: Secreted
  Evidence for the pathway: experimental (PMID:29740799)
